Pathway figure: Altered gene expression in the JAK/STAT signaling pathway during diapause
Paper: Slowed aging during reproductive dormancy is reflected in genome-wide transcriptome changes in Drosophila melanogaster. Lucie Kučerová, et al. BMC Genomics. 2016;17:50. PMC4711038, F5
Text mining of the figure suggests these Homo sapiens genes: RANBP3, PAIP2, NOP56

Caption: Altered gene expression in the JAK/STAT signaling pathway during diapause. This scheme displays a generalized assembly (regardless tissue specificity) of relevant genes in the JAK/STAT signal pathway. Transcript levels (logarithmic fold change, LogFC) are given in red for upregulated, blue for downregulated and black for no significant change (ns; LogFC close to 0). The acronyms are listed in Additional file : Table S3 where also references and details of gene/protein functions are given. At the whole organism level we observed a decreased expression of the core components of the JAK/STAT signaling and some read-out genes in diapausing flies. Some exceptions are seen in certain genes, involved in humoral immune response and stress resistance, which were upregulated (probably tissue-specific). The scheme is based partly on [] and []. Further details are given in Additional file : Table S3 and text
